hmox1a (ZFIN:ZDB-GENE-030131-3102)
Organism: Danio rerio
Type: Gene Ontology causal activity model

Annotated activities:
- hmox1a has heme oxygenase (decyclizing) activity [mutant phenotype: PMID 26994186]
- hmox1a acts causally upstream of or within cellular response to xenobiotic stimulus [direct assay: PMID 14691204]
- hmox1a acts causally upstream of or within regulation of respiratory gaseous exchange [mutant phenotype: PMID 27581810]
- hmox1a acts causally upstream of or within response to hypoxia [direct assay: PMID 14691204]